A human disease entry

[Genes]
* (CAKUT1) DSTYK (dual serine/threonine and tyrosine protein kinase)
* (CAKUT2) TBX18 (T-box transcription factor 18)
* (CAKUT3) NRIP1 (nuclear receptor interacting protein 1)
* (CAKUTHED) PBX1 (PBX homeobox 1)

The disease described above: Congenital anomalies of kidney and urinary tract
KEGG disease H01867
Category: Congenital malformation

Congenital anomalies of the kidney and urinary tract (CAKUT) include a wide range of structural malformations resulting from defects in the morphogenesis of the kidney and of the urinary tract. CAKUT represent a broad spectrum of abnormalities, from transient hydronephrosis to severe bilateral renal agenesis. The most severe cases of CAKUT (bilateral aplasia, hypoplasia, dysplasia, obstructive uropathy, and reflux nephropathy) are the leading cause of pediatric end-stage renal disease (ESRD) in children. Both genetic abnormalities and the fetal environment contribute to CAKUT.

[Subgroups]
* CAKUT with hearing loss, abnormal ears, or developmental delay (CAKUTHED)

[Classification]
* Human diseases in ICD-11 classification > 20 Developmental anomalies > Structural developmental anomalies primarily affecting one body system > Structural developmental anomalies of the urinary system > LB30  Structural developmental anomalies of kidneys
* Human diseases in ICD-11 classification > 20 Developmental anomalies > Structural developmental anomalies primarily affecting one body system > Structural developmental anomalies of the urinary system > LB31  Structural developmental anomalies of urinary tract

[Cross-references]
* ICD-11: LB30 LB31
* MeSH: C566906
* OMIM: 610805 143400 618270 617641

[References]
* Capone VP et al. Genetics of Congenital Anomalies of the Kidney and Urinary Tract: The Current State of Play. Int J Mol Sci 18:E796 (2017) doi:10.3390/ijms18040796
* Ramanathan S et al. Multi-modality imaging review of congenital abnormalities of kidney and upper urinary tract. World J Radiol 8:132-41 (2016) doi:10.4329/wjr.v8.i2.132
* Sanna-Cherchi S et al. Mutations in DSTYK and dominant urinary tract malformations. N Engl J Med 369:621-9 (2013) PMID:23862974 [DSTYK]
* Vivante A et al. Mutations in TBX18 Cause Dominant Urinary Tract Malformations via Transcriptional Dysregulation of Ureter Development. Am J Hum Genet 97:291-301 (2015) PMID:26235987 [TBX18]
* Vivante A et al. A Dominant Mutation in Nuclear Receptor Interacting Protein 1 Causes Urinary Tract Malformations via Dysregulation of Retinoic Acid Signaling. J Am Soc Nephrol 28:2364-2376 (2017) PMID:28381549 [NRIP1]
* Heidet L et al. Targeted Exome Sequencing Identifies PBX1 as Involved in Monogenic Congenital Anomalies of the Kidney and Urinary Tract. J Am Soc Nephrol 28:2901-2914 (2017) PMID:28566479 [PBX1]
